Reaction: 3-Hydroxy-Octadecenoyl Carnitine [side 1] = 3-Hydroxy-Octadecenoyl Carnitine [side 2]
Mass and charge balanced. Transport between compartments.
Compounds:
- 3-Hydroxy-Octadecenoyl Carnitine (MNXM1363403; biggM:3octdece1crn), C25H47NO5, charge 0, SMILES CCCCCC/C=C\CCCCCCCC(O)CC(=O)O[C@@H](CCC(=O)[O-])[N+](C)(C)C

The same reaction in each source database:
- BiGG: 3-Hydroxy-Octadecenoyl Carnitine [model boundary] = 3-Hydroxy-Octadecenoyl Carnitine [extracellular]
- BiGG: 3-Hydroxy-Octadecenoyl Carnitine [extracellular] = 3-Hydroxy-Octadecenoyl Carnitine [cytosol]
- VMH: 3-hydroxy-octadecenoyl carnitine [extracellular] => 3-hydroxy-octadecenoyl carnitine [cytosol]
- VMH: 3-hydroxy-octadecenoyl carnitine [cytosol] => 3-hydroxy-octadecenoyl carnitine [extracellular]

Names: Exchange of 3-Hydroxy-Octadecenoyl Carnitine; Transport of 3-Hydroxy-Octadecenoyl Carnitine into Extra Cellular Space

Source identifiers: BiGG EX_3octdece1crn_e, BiGG OCTDECE1CRNe, VMH 3OCTDECE1CRNtr, VMH OCTDECE1CRNe
MetaNetX MNXR156372
